# fraxetin,[reduced NADPH---hemoprotein reductase]:oxygen oxidoreductase (5-hydroxylating)
KEGG reaction R12223

Equation:
Fraxetin + [Reduced NADPH---hemoprotein reductase] + Oxygen <=> Sideretin + [Oxidized NADPH---hemoprotein reductase] + H2O

Compounds:
H2O (C00001, H2O)
Oxygen (C00007, O2)
[Reduced NADPH---hemoprotein reductase] (C03024)
[Oxidized NADPH---hemoprotein reductase] (C03161)
Fraxetin (C09265, C10H8O5)
Sideretin (C22007, C10H8O6)

Substrate-product pairs:
Fraxetin / Sideretin (RC00236)

Pathways:
Biosynthesis of various plant secondary metabolites (map00999)
Biosynthesis of secondary metabolites (map01110)

Enzymes:
fraxetin 5-hydroxylase (EC 1.14.14.164)

Orthologs:
fraxetin 5-hydroxylase (CYP82C4, K23136): Arabidopsis CYP82C4
